amph (ZFIN:ZDB-GENE-040426-1711)
Organism: Danio rerio
Type: Gene Ontology causal activity model

Other statements:
- amph (located in cytoplasm) [PMID 26927518]